Factor-VII (cpd27046) in ModelSEED biochemistry

Synonyms: a factor VII; proconvertin

MetaCyc Factor-VII

Consumed in:
- Factor-VII <=> Factor-VIIa (rxn18093, EC 3.4.21.38)
- H2O + Factor-VII <=> Factor-VIIa (rxn45183)